Nckap1 (MGI:MGI:1355333)
Organism: Mus musculus
Type: Gene Ontology causal activity model

Annotated activities:
- Nckap1 acts causally upstream of or within paraxial mesoderm morphogenesis [mutant phenotype: PMID 16831833]
- Nckap1 acts causally upstream of or within cell migration involved in gastrulation (occurs in embryo) [mutant phenotype: PMID 16831833]
- Nckap1 acts causally upstream of or within embryonic heart tube development (results in development of heart) [mutant phenotype: PMID 16831833]
- Nckap1 acts causally upstream of or within zygotic determination of anterior/posterior axis, embryo (occurs in heart) [mutant phenotype: PMID 16831833]
- Nckap1 acts causally upstream of or within embryonic foregut morphogenesis [mutant phenotype: PMID 16831833]
- Nckap1 acts causally upstream of or within lamellipodium assembly [direct assay: PMID 14765121]
- Nckap1 acts causally upstream of or within notochord development (results in development of notochord) [mutant phenotype: PMID 16831833]
- Nckap1 acts causally upstream of or within basal protein localization (occurs in embryo) [direct assay: PMID 16831833]
- Nckap1 acts causally upstream of or within establishment or maintenance of actin cytoskeleton polarity [mutant phenotype: PMID 16831833]
- Nckap1 acts causally upstream of or within apical protein localization (occurs in neural tube) [direct assay: PMID 16831833]
- Nckap1 acts causally upstream of or within basal protein localization (occurs in extraembryonic visceral endoderm) [direct assay: PMID 16831833]
- Nckap1 acts causally upstream of or within somitogenesis [mutant phenotype: PMID 16831833]
- Nckap1 acts causally upstream of or within embryonic body morphogenesis [mutant phenotype: PMID 16831833]
- Nckap1 acts causally upstream of or within protein stabilization (occurs in embryo) [mutant phenotype: PMID 16831833]
- Nckap1 acts causally upstream of or within basal protein localization (occurs in neural tube) [direct assay: PMID 16831833]
- Nckap1 acts causally upstream of or within endoderm development (results in development of embryo endoderm) [mutant phenotype: PMID 16831833]
- Nckap1 acts causally upstream of or within lamellipodium assembly (occurs in mesodermal cell) [mutant phenotype: PMID 16831833]
- Nckap1 acts causally upstream of or within mesodermal cell migration (occurs in embryo mesoderm; results in movement of mesodermal cell) [mutant phenotype: PMID 16831833]
- Nckap1 acts causally upstream of or within regulation of protein localization [mutant phenotype: PMID 16831833]
- Nckap1 acts causally upstream of or within zygotic determination of anterior/posterior axis, embryo (occurs in primitive streak) [mutant phenotype: PMID 16831833]
- Nckap1 acts causally upstream of or within in utero embryonic development [mutant phenotype: PMID 16831833]
- Nckap1 acts causally upstream of or within neural tube closure [mutant phenotype: PMID 16831833]
- Nckap1 acts causally upstream of or within apical protein localization (occurs in extraembryonic visceral endoderm) [direct assay: PMID 16831833]
- Nckap1 acts causally upstream of or within paraxial mesoderm development (results in development of embryo mesoderm) [mutant phenotype: PMID 16831833]
- Nckap1 acts causally upstream of or within paraxial mesoderm development (results in development of trunk somite) [mutant phenotype: PMID 16831833]
- Nckap1 acts causally upstream of or within apical protein localization (occurs in embryo) [direct assay: PMID 16831833]
- Nckap1 acts causally upstream of or within cell migration involved in gastrulation (occurs in embryo endoderm) [mutant phenotype: PMID 16831833]
- Nckap1 acts causally upstream of or within zygotic determination of anterior/posterior axis, embryo (occurs in notochord) [mutant phenotype: PMID 16831833]
- Nckap1 acts causally upstream of or within notochord morphogenesis [mutant phenotype: PMID 16831833]
- Nckap1 acts causally upstream of or within zygotic determination of anterior/posterior axis, embryo (occurs in embryo) [mutant phenotype: PMID 16831833]
Other statements:
- Nckap1 (located in lamellipodium) [direct assay: PMID 14765121]